Reaction: Diacylglycerol(plasmodium,C16:0,C18:1) (MNXM1092765) + H2O (WATER) = (9Z)-octadecenoate (MNXM1364393) + 1-monoacylglycerol (16:0) (MNXM147358)
Not balanced or not checked.
Compounds:
- Diacylglycerol(plasmodium,C16:0,C18:1) (MNXM1092765; biggM:dag_pf_16_0_18_1)
- H2O (WATER; mnx:WATER), H2O, charge 0, SMILES [H]O[H]
- (9Z)-octadecenoate (MNXM1364393; chebi:30823), C18H33O2, charge -1, SMILES CCCCCCCC/C=C\CCCCCCCC(=O)[O-]
- 1-monoacylglycerol (16:0) (MNXM147358; biggM:mag160)

The same reaction in each source database:
- BiGG: H+ + Octadecenoate (n-C18:1) + 1-monoacylglycerol (16:0) = H2O H2O + Diacylglycerol(plasmodium,C16:0,C18:1)

Names: 1,2-diacyl-sn-glycerolacyl hydrolase(C16:0,C18:1)

Source identifiers: BiGG DAGAH160181
MetaNetX MNXR155474
